hexazinone
Danio rerio, Comparative Toxicogenomics Database, MeSH C025641

Interactions in context:
- [Caffeine co-treated with imidacloprid co-treated with 2-hydroxyatrazine co-treated with hexazinone co-treated with tebuthiuron co-treated with Atrazine co-treated with Diuron co-treated with Estriol co-treated with bisphenol A] results in increased expression of CAT mRNA (PMID 29960196)
- [Caffeine co-treated with imidacloprid co-treated with 2-hydroxyatrazine co-treated with hexazinone co-treated with tebuthiuron co-treated with Atrazine co-treated with Diuron co-treated with Estriol co-treated with bisphenol A] results in increased expression of CYP19A1B mRNA (PMID 29960196)
- [Caffeine co-treated with imidacloprid co-treated with 2-hydroxyatrazine co-treated with hexazinone co-treated with tebuthiuron co-treated with Atrazine co-treated with Diuron co-treated with Estriol co-treated with bisphenol A] results in increased expression of CYP1A mRNA (PMID 29960196)
